MNXR119096: secondary-alcohol dehydrogenase (coenzyme-F420)

Reaction: a reduced factor 420 (MNXM5291) + a ketone (MNXM736416) = a secondary alcohol (MNXM728685) + an oxidized factor 420 (MNXM737667)
Not balanced or not checked.
Compounds:
- a reduced factor 420 (MNXM5291; metacycM:Reduced-Factor-F420), C19H22N3O11P*, charge -1, SMILES [*]C(=O)[C@H](C)OP(=O)([O-])OC[C@@H](O)[C@@H](O)[C@@H](O)CN1C2=CC(O)=CC=C2CC2=C1NC(=O)NC2=O
- a ketone (MNXM736416; metacycM:LONG-CHAIN-KETONE), C3H4O*2, charge 0, SMILES [*]CC(=O)C[*]
- a secondary alcohol (MNXM728685; metacycM:Secondary-Alcohols), C3H6O*2, charge 0, SMILES [*]CC(O)C[*]
- an oxidized factor 420 (MNXM737667; metacycM:Oxidized-Factor-F420), C19H20N3O11P*, charge -1, SMILES [*]C(=O)[C@H](C)OP(=O)([O-])OC[C@@H](O)[C@@H](O)[C@@H](O)CN1C2=CC(O)=CC=C2C=C2C(=O)NC(=O)N=C21
EC numbers: 1.1.98.5 (secondary-alcohol dehydrogenase (coenzyme-F420))

The same reaction in each source database:
- MetaCyc RXN-15037: a secondary alcohol + an oxidized factor 420 = a ketone + a reduced factor 420
